Reaction: Unknown (MNXM1104963) + D-glucose (MNXM1364061) = Torvoside A (MNXM144912) + H2O (WATER)
Not balanced or not checked.
Compounds:
- Unknown (MNXM1104963; sabiorkM:7)
- D-glucose (MNXM1364061; chebi:4167), C6H12O6, charge 0, SMILES OC[C@H]1OC(O)[C@H](O)[C@@H](O)[C@@H]1O
- Torvoside A (MNXM144912; chebi:197105), C45H76O18, charge 0, SMILES C[C@@H](CCC1(O)O[C@H]2C[C@H]3[C@@H]4C[C@H](O[C@@H]5O[C@H](C)[C@@H](O)[C@H](O[C@@H]6O[C@@H](C)[C@H](O)[C@@H](O)[C@H]6O)[C@H]5O)[C@H]5C[C@@H](O)CC[C@]5(C)[C@H]4CC[C@]3(C)[C@H]2[C@@H]1C)CO[C@@H]1O[C@H](CO)[C@@H](O)[C@H](O)[C@H]1O
- H2O (WATER; mnx:WATER), H2O, charge 0, SMILES [H]O[H]

The same reaction in each source database:
- SABIO-RK: H2O + Torvoside A = Unknown + D-Glucose

Names: beta-glucosidase
EC numbers: 3.2.1.21 (beta-glucosidase)
Source identifiers: SABIO-RK 13193
MetaNetX MNXR131829
